MAP2K6 (Homo sapiens): relations recorded in PhosphoSitePlus

MAP2K6 changes the state of MAPK14 [PMID 7535770, 7592586, 7693711, 7839144, 7914033, 7997261 and 403 more].
MAP2K6 controls phosphorylation of HSF4 [PMID 24361130]; MAPK12 [PMID 7693711, 8633070, 8663524, 9430721, 9790884, 10066767 and 39 more]; MAPK13 [PMID 7693711, 8633070, 8663524, 9430721, 10066767, 10201954 and 28 more]; MAPK14 [PMID 7535770, 7592586, 7693711, 7839144, 7914033, 7997261 and 403 more]; PAK6 [PMID 15550393].
MAP2K6 has its phosphorylation controlled by MAP3K5 [PMID 8533096, 8622669, 8663074, 8974401, 9362518, 9564042 and 41 more]; MAP3K8 [PMID 8622669, 11460167, 11971971, 17548358, 19369195, 19804365 and 19 more].